dehydroepiandrosterone sulfate(1-) (Homo sapiens): relations recorded in HumanCyc
Pathway Commons derived these pairs by rule from the database's reactions. Any PMIDs belong to those reactions, and may not test the pair.

dehydroepiandrosterone sulfate(1-) is produced from 3'-phosphonato-5'-adenylyl sulfate(4-) [PMID 1588921, 2268288, 8185618, 11457664, 11535246]; dehydroepiandrosterone [PMID 1588921, 2268288, 8185618, 11457664, 11535246].
dehydroepiandrosterone sulfate(1-) is used to produce dehydroepiandrosterone [PMID 2668275, 6957717]; sulfate [PMID 2668275, 6957717].